Links between the DNA damage response, autophagy, and senescence in response to G-quadruplex ligands
Activation of the Ataxia Telangiectasia Mutated/Autophagy pathway by a G-quadruplex ligand links senescence with apoptosis. Jennifer Beauvarlet, et al. Mol Cell Oncol. 2019;6(4):1604047. PMC6548482, F1

Links between the DNA damage response, autophagy, and senescence in response to G-quadruplex ligands. The G-quadruplex ligand 20A causes global DNA Damage that results in the activation of the DNA Damage Response pathways (DDR). (a) In particular, the activation of Ataxia Telangiectasia Mutated (ATM) leads to the induction of autophagy which, in turn, controls DDR by regulating Checkpoint kinase 1 (CHK1). The ATM/autophagy axis is responsible for the induction of senescence and the protection of cells against death. (b) Conversely, disruption of either ATM or autophagy following 20A treatment impairs the induction of senescence and drives cells to apoptotic cell death highlighting the potential therapeutic interest of targeting this pathway to achieve the optimal efficacy of the G-quadruplex ligand 20A.

Text mining of the figure suggests these Homo sapiens genes: ATM, CHEK1
